# The DUF2157 (DUF2157) Family (TC 9.B.8)

Transporter Classification Database family. Class 9: Incompletely Characterized Transport Systems; subclass 9.B: Putative transport proteins. 34 transport systems.

9.B.8.1.1  DUF2157 homologue of 347 aas and 10 TMSs.
  Example: DUF2157 homologue of 347 aas and 10 TMSs of Parachlamydia acanthamoebae [Chlamydiae]
  Protein: F8KWD5 - Putative uncharacterized protein - Parachlamydia acanthamoebae (strain UV7) - 10 TMS

9.B.8.1.2  DUF2157 homologue of 365 aas and 10 TMSs
  Example: DUF2157 of Synechocystis sp. strain PCC 6803 (P73022) [Cyanobacteria]
  Protein: P73022 - Sll1006 protein - Synechocystis sp. (strain PCC 6803 / Kazusa) - 10 TMS

9.B.8.1.3  DUF2157 homologue of 309 aas and 10 TMSs
  Example: DUF2157 homologue of Methylotenera mobilis (C6WV07) [β-Proteobacteria]
  Protein: C6WV07 - Putative uncharacterized protein - Methylotenera mobilis (strain JLW8 / ATCC BAA-1282 / DSM 17540) - 10 TMS

9.B.8.1.4  DUF2157 homologue of 357 aas and 12 TMSs. Annotated as Brp/Blh family β-carotene 15,15' monoxygenase.
  Example: DUF2157 homologue of Sporosarcina newyorkensis (F9DST2) [Firmicutes]
  Protein: F9DST2 - Brp/Blh family beta-carotene 15,15'-monooxygenase - Sporosarcina newyorkensis 2681 - 12 TMS

9.B.8.1.5  DUF2157 homologue of 315 aas and 10 TMSs.
  Example: DUF2157 homologue of Acidobacterium sp. (E8WXN7) [Acidobacteria]
  Protein: E8WXN7 - Uncharacterized protein - Acidobacterium sp. (strain MP5ACTX9) - 10 TMS

9.B.8.1.6  DUF2157 homologue of 366 aas and 12 TMSs
  Example: DUF2157 homologue of Natronomonas pharaonis (Q3ITE7) [Archaea]
  Protein: Q3ITE7 - Uncharacterized protein - Natronomonas pharaonis (strain DSM 2160 / ATCC 35678) - 12 TMS

9.B.8.1.7  DUF2157 homologue of 466 aas and 14 TMSs
  Example: DUF2157 of Microcoleus vaginatus (F5UCB5) [Cyanobacteria]
  Protein: F5UCB5 - Putative uncharacterized protein - Microcoleus vaginatus FGP-2 - 14 TMS

9.B.8.1.8  Uncharacterized protein of 431 aas
  Example: UP of Parvibaculum lavamentivorans [Proteobacteria]
  Protein: A7HWI5 - Membrane protein-like protein - Parvibaculum lavamentivorans (strain DS-1 / DSM 13023 / NCIMB 13966) - 14 TMS

9.B.8.1.9  Uncharacterized protein of 364 aas and 12 TMSs
  Example: UP of Rhizobium etli [Proteobacteria]
  Protein: Q2K954 - Hypothetical conserved membrane protein - Rhizobium etli (strain CFN 42 / ATCC 51251) - 12 TMS

9.B.8.1.10  Uncharacterized protein of 395 aas and 10 TMSs in a 5 + 5 arrangement.
  Example: Synergistetes bacterium SGP1 [Synergistetes]
  Protein: D4M993 - Predicted membrane protein - Synergistetes bacterium SGP1 - 10 TMS

9.B.8.1.11  Uncharacterized protein of 368 aas and 12 TMSs
  Example: UP of Solibacter usitatus [Acidobacteria]
  Protein: Q024N5 - Membrane protein-like protein - Solibacter usitatus (strain Ellin6076) - 12 TMS

9.B.8.2.1  Uncharacterized protein of 399 aas and 12 TMSs
  Example: UP of Leptospira interogans [Spirochaetes]
  Protein: Q8F4I9 - Putative uncharacterized protein - Leptospira interrogans serogroup Icterohaemorrhagiae serovar Lai (strain 56601) - 12 TMS

9.B.8.2.2  Uncharacterized protein of 379 aas and 12 TMSs
  Example: UP of Magnetococcus marinus [Proteobacteria]
  Protein: A0L7M8 - Uncharacterized protein - Magnetococcus sp. (strain MC-1) - 12 TMS

9.B.8.2.3  Uncharacterized protein of 710 aas and 21 TMSs
  Example: UP of Bacillus megaterium [Firmicutes]
  Protein: G2RQV6 - Hypothetical membrane protein - Bacillus megaterium WSH-002 - 21 TMS

9.B.8.2.4  Uncharacterized protein of 472 aas and 12 TMSs
  Example: UP of Archaeoglobus sulfaticallidus [Euryarchaeota]
  Protein: N0BA79 - TIGR03663 family protein - Archaeoglobus sulfaticallidus PM70-1 - 11 TMS

9.B.8.2.5  Uncharacterized protein of 516 aas and 19 TMSs
  Example: UP of Acinetobacter baumannii [Proteobacteria]
  Protein: M4QVE3 - Uncharacterized protein - Acinetobacter baumannii D1279779 - 19 TMS

9.B.8.2.6  Uncharacterized protein of 337 aas and 10 TMSs
  Example: UP of Myxococcus xanthus [Proteobacteria]
  Protein: MXAN_RS27505 (Q1D0K9) - Putative membrane protein - Myxococcus xanthus (strain DK 1622) - 10 TMS

9.B.8.2.7  Uncharacteerized protein of 876 aas and 22 TMSs
  Example: UP of Achromobacter xylosoxidans [Proteobacteria]
  Protein: E3HN15 - Uncharacterized protein - Achromobacter xylosoxidans (strain A8) - 22 TMS

9.B.8.2.8  Uncharacterized protein of 336 aas and 9 or 10 putative TMSs
  Example: UP of Herpetosiphon aurantiacus [Chloroflexi]
  Protein: A9B1L6 - Uncharacterized protein - Herpetosiphon aurantiacus (strain ATCC 23779 / DSM 785) - 9 TMS

9.B.8.2.9  Uncharacterized protein of 313 aas and 9 TMSs
  Example: UP of Fluviicola taffensis [Bacteroidetes]
  Protein: F2IGY3 - Uncharacterized protein - Fluviicola taffensis (strain DSM 16823 / RW262 / RW262) - 9 TMS

9.B.8.2.10  Permease of 570 aas and 19 TMSs
  Example: Permease of Fusobacterium nucleatum [Fusobacteria]
  Protein: Q8RHL2 - Permease - Fusobacterium nucleatum subsp. nucleatum (strain ATCC 25586 / CIP 101130 / JCM 8532 / LMG 13131) - 19 TMS

9.B.8.2.11  Uncharacteried protein of 831 aas and 21 TMSs
  Example: UP of Pasteurella dagmatis [Proteobacteria]
  Protein: C9PN49 - Putative uncharacterized protein - Pasteurella dagmatis ATCC 43325 - 21 TMS

9.B.8.3.1  Uncharacterized protein of 383 aas and 12 TMSs
  Example: UP of Methanosarcina acetivorans [Archaea]
  Protein: MA_RS10675 (Q8TP66) - Uncharacterized protein - Methanosarcina acetivorans (strain ATCC 35395 / DSM 2834 / JCM 12185 / C2A) - 12 TMS

9.B.8.3.2  Uncharacterized protein of 327 aas and 10 TMSs
  Example: UP of Brachyspira intermedia (Serpulina intermedia) [Spirochaetes]
  Protein: G0ELV2 - Uncharacterized protein - Brachyspira intermedia (strain ATCC 51140 / PWS/A) - 10 TMS

9.B.8.3.3  Uncharacterized protein of 344 aas and 8 - 10 TMSs
  Example: UP of Runella slithyformis [Bacteroidetes]
  Protein: F8EJS5 - Uncharacterized protein - Runella slithyformis (strain ATCC 29530 / DSM 19594 / LMG 11500 / NCIMB 11436 / LSU 4) - 8 TMS

9.B.8.3.4  Uncharacterized protein of 347 aas and 10 TMSs
  Example: UP of Klebsiella pneumoniae [Proteobacteria]
  Protein: B5Y048 - Putative membrane protein - Klebsiella pneumoniae (strain 342) - 10 TMS

9.B.8.4.1  Uncharacterized protein of 426 aas and 14 TMSs
  Example: UP of Haliscomenobacter hydrossis [Bacteroidetes]
  Protein: F4L5L2 - Uncharacterized protein - Haliscomenobacter hydrossis (strain ATCC 27775 / DSM 1100 / LMG 10767 / O) - 14 TMS

9.B.8.4.2  Uncharacterized protein of 605 aas and 14 TMSs
  Example: UP of Megaspheaera elsdenii [Firmicutes]
  Protein: R7MUM0 - Uncharacterized protein - Megasphaera elsdenii CAG:570 - 14 TMS

9.B.8.5.1  Uncharacterized protein of 336 aas and 10 TMSs
  Example: UP of Deinococcus deserti [Deinococcus/Thermus]
  Protein: C1CYU1 - Uncharacterized protein - Deinococcus deserti (strain VCD115 / DSM 17065 / LMG 22923) - 10 TMS

9.B.8.6.1  Uncharacterized protein of 310 aas and 10 TMSs
  Example: UP of Granulibacter bethesdensis [Proteobacteria]
  Protein: Q0BV55 - Putative uncharacterized protein - Granulibacter bethesdensis (strain ATCC BAA-1260 / CGDNIH1) - 10 TMS

9.B.8.6.2  Uncharacterized protein of 399 aas and 12 TMSs
  Example: UP of Octadecabacter antarcticus [Proteobacteria]
  Protein: M9R7H3 - Putative membrane protein - Octadecabacter antarcticus 307 - 12 TMS

9.B.8.7.1  NnrS family protein of 404 aas and 12 TMSs
  Example: NnrS family protein of Ralstonia pickettii [Proteobacteria]
  Protein: B2U729 - NnrS family protein - Ralstonia pickettii (strain 12J) - 12 TMS

9.B.8.8.1  Carotenoid biosynthesis protein (CBP) of 303 aas and 9 TM
  Example: CBP of Candidatus Prometheoarchaeum syntrophicum
  Protein: WP_147664031.1 - carotenoid biosynthesis protein - Candidatus Prometheoarchaeum syntrophicum - 9 TMS

9.B.8.8.2  Uncharacterized protein of 220 aas and 7 TMSs
  Example: UP of Candidate division WOR_3 bacterium SM23_60 (sediment metagenome)
  Protein: KPK72836 - KPK72836.1 hypothetical protein AMJ87_03485 - candidate division WOR_3 bacterium SM23_60 - 7 TMS